Cloning and Functional Characterization of Dihydroflavonol 4-Reductase Gene Involved in Anthocyanin Biosynthesis of Chrysanthemum
Cloning and Functional Characterization of Dihydroflavonol 4-Reductase Gene Involved in Anthocyanin Biosynthesis of Chrysanthemum. Sun-Hyung Lim, et al. Int J Mol Sci. 2020 Nov;21(21):7960. PMC7663526, F1

Schematic representation of flavonols, proanthocyanidins, and anthocyanins biosynthetic pathway in plants The abbreviations of enzyme names are as follows: CHS, chalcone synthase; CHI, chalcone isomerase; F3H, flavanone 3-hydroxylase; FLS, flavonol synthase; F3′H, flavonoid 3′-hydroxylase; F3′5′H, flavonoid 3′,5′-hydroxylase; DFR, dihydroflavonol 4-reductase; LAR, leucoanthocyanidin reductase; ANR, anthocyanidin reductase; ANS, anthocyanidin synthase; and UFGT, UDP-glucose: flavonoid 3-O-glucosyltransferase.
